NFKBIA is involved in the NF‐KB signalling pathway
Silencing of ATP2B1‐AS1 contributes to protection against myocardial infarction in mouse via blocking NFKBIA‐mediated NF‐κB signalling pathway. Kai‐You Song, et al. J Cell Mol Med. 2020 Apr;24(8):4466-4479. PMC7176878, Figure 2

NFKBIA is involved in the NF‐κB signalling pathway. NFKBIA, NF‐kappa‐B inhibitor alpha

Possible Homo sapiens genes, matched automatically to the figure's text: LCK, PARP1, LAT, PLCG1, ATM, BLNK, BTK, BCR, SYK, LYN, PLCG2, MYD88, TRAF6, TRAF1, XIAP, TRADD, TRIM25, MT-CO2, LBP, CD14, TIRAP, IRAK1, IRAK4, VCAM1, NGF, EGF, TRAF2, TRAF5, LTA, LTB, LTBR, TRAF3
